A KEGG ortholog group

[Reactions catalysed]
* Festuclavine + NAD+ <=> 6,8-Dimethyl-6,7-didehydroergoline + NADH + H+ (R10163)

[Pathways]
* Indole alkaloid biosynthesis (map00901)
* Metabolic pathways (map01100)
* Biosynthesis of secondary metabolites (map01110)

[Modules]
* Fumigaclavine biosynthesis, chanoclavine-I aldehyde => fumigaclavine C (M00964)

[Functional classification]
* Enzymes > 1. Oxidoreductases > 1.5  Acting on the CH-NH group of donors > 1.5.1  With NAD+ or NADP+ as acceptor > 1.5.1.44  this ortholog

The ortholog described above: festuclavine dehydrogenase
KEGG ortholog K19183
Symbol: FGAFS
EC: 1.5.1.44

[References]
* Wallwey C et al. Ergot alkaloid biosynthesis in Aspergillus fumigatus: Conversion of chanoclavine-I aldehyde to festuclavine by the festuclavine synthase FgaFS in the presence of the old yellow enzyme FgaOx3. Org Biomol Chem 8:3500-8 (2010) doi:10.1039/c003823g
